Organism: Coprothermobacter proteolyticus (strain ATCC 35245 / DSM 5265 / OCM 4 / BT)

Sub-pathway: CoA from (R)-pantothenate
Step 4 of 5: Phosphopantetheine adenylyltransferase, gene coaD (COPRO5265_0497), UniProt B5Y7V9, EC 2.7.7.3
  (R)-4'-phosphopantetheine + ATP + H(+) = 3'-dephospho-CoA + diphosphate [RHEA:19801]
  Cofactors: Mg(2+)
  Location: Cytoplasm
  Evidence for the pathway: by sequence model

Pathway: coenzyme A biosynthesis (cofactor biosynthesis) in Coprothermobacter proteolyticus (strain ATCC 35245 / DSM 5265 / OCM 4 / BT).
